EC 2.4.2.4: thymidine phosphorylase (BRENDA) (part 6 of 13)
Reaction: thymidine + phosphate = thymine + 2-deoxy-alpha-D-ribose 1-phosphate
Function in Homo sapiens: physiological function (2-deoxy-D-ribose, a downstream mediator of thymidine phosphorylase, regulates tumor angiogenesis and progression, mechanism, overview) [Nakajima 2009]; metabolism (the enzyme plays a key role in nucleoside metabolism) [Mitsiki 2009]; physiological function (the enzyme is the sole endothelial mitogenic and angiogenic factor, it plays a role in the stimulation of chemotaxis and thymidine incorporation into endothelial cells in vitro and angiogenesis in vivo) [Mitsiki 2009]; metabolism (thymidine phosphorylase is a catabolic enzyme in thymidine metabolism) [Bronckaers 2009a]; elevated enzyme levels are associated with tumor angiogenesis, metastasis and poor prognosis [Bronckaers 2009a]; physiological function (thymidine phosphorylase is a key regulator of the angiogenic potential of colony-forming units and endothelial progenitor cell cultures, overview. The enzyme is a survival factor, it protects against apoptosis, stimulates endothelial cell migration and enhances wound healing in vitro and angiogenesis in vivo, overview) [Pula 2009]; malfunction (thymidine phosphorylase promotes angiogenesis. The mechanism of endometrial angiogenesis involves the enzyme and stimulation by ovarian steroids of production of angiogenic regulators by endometrial epithelium and stroma which then act on the endothelium) [Miszczak-Zaborska 2008]; metabolism (the enzyme is involved in the thymidine salvage pathway and competes with thymidine kinase, overview. Thymidine plays a central role in both proliferation and angiogensis, overview) [Brockenbrough 2009]; malfunction (deficiency of the cytosolic enzyme thymidine phosphorylase causes a multisystem disorder called mitochondrial neurogastrointestinal encephalomyopathy syndrome with symptoms gastrointestinal dysfunction, muscle involvement and neurological deterioration, overview) [Bakker 2010]; malfunction (a loss-of-function mutation is involved in mitochondrial neurogastrointestinal encephalomyopathy, an autosomal recessive human disorder associated with multiple deletions of skeletal muscle mitochondrial DNA, overview. Corrleation of tumor development and progression with intratumoral thymidine phsophorylase levels, overview) [Bronckaers 2009b]; metabolism (the enzyme is the key enzyme of the pyrimidine salvage pathway) [Bronckaers 2009b]; physiological function (the enzyme plays an important role in the female reproductive cycle, and is also involved in a wide variety of chronic inflammatory diseases. Dual role of thymidine phosphorylase in cancer development and chemotherapy, acts as thymidine salvage enzyme and as platelet-derived endothelial cell growth factor inducing endothelial cell migration in vitro and angiogenesis in vivo, overview. The enzyme promotes tumor growth and metastasis by preventing apoptosis and inducing angiogenesis. The enzyme is also indispensable for the activation of the extensively used 5-fluorouracil prodrug capecitabine. Role of thymidine phosphorylase in angiogenesis, mediators are matrix metalloproteinases, interleukin-8, P-selectin, and vascular epithelial growth factor, detailed overview) [Bronckaers 2009b]
Function in Homo sapiens: the cytoplasmic level of heterogeneous nuclear ribonucleoprotein K is significantly correlated with the elevated expression of thymidine phosphorylase, and high levels of both proteins are predictive of a poor prognosis in nasopharyngeal carcinoma [Chen 2009]; physiological function (heterogeneous nuclear ribonucleoprotein K and thymidine phosphorylase prevent hypoxia-induced apoptosis in nasopharyngeal carcinoma cells, overview) [Chen 2009]; physiological function (thymidine phosphorylase inhibits vascular smooth muscle cell proliferation via upregulation of STAT3. Overexpression of thymidine phosphorylase increases STAT3 phosphorylation and expression in vascular smooth muscle cells via Lyn. STAT3 protein but not STAT3 phosphorylation is necessary for thymidine phosphorylase inhibited vascular smooth muscle cell proliferation) [Yue 2012]; physiological function (transient decrease of mRNA and protein expression by 87.1% and 72.5%, respectively, using siRNAleads to significant decrease in migration of KKU-M139 cells, and suppresses migration and tube formation of human umbilical vein endothelial cells. siRNA also reduces the ability of thymidine phosphorylase to resist hypoxia-induced apoptosis, while suppression of thymidine phosphorylase reduces the sensitivity of KKU-M139 cells to 5-fluorouracil) [Thanasai 2010]; malfunction (knocking down enzyme expression enhances the cytotoxicity and cell growth inhibition of tamoxifen) [Ko 2014]; physiological function (thymidine phosphorlyase is a key enzyme in the pyrimidine salvage pathway and involved in thymidine homeostasis in cells) [Deves 2014]; the important residues of enzyme TP responsible for activity are Ser117, Ser217, His116, Lys221, Arg202, Tyr199, Thr118, Arg146, Leu148, Thr151, Gly152, and Ile214, computational structure-function analysis [Bajaj 2018]; evolution (the amino acid sequence of thymidine phosphorylase (TP) is extremely conserved. For instance, human TP shares 39% sequence identity with Escherichia coli TP) [Bera 2016]; metabolism (the intracellular catabolism of thymidine mediated via TP produces 2DDR-1P as a metabolic biproduct, which is subsequently converted to 2DDR by the nonenzymatic dephosphorylation. This 2DDR is then secreted from the cells to exhibit the angiogenic effects. Both TP and 2DDR directly stimulate the endothelial cell migration through the activation of focal adhesion kinase (FAK) and the formation of focal adhesions. TP and 2DDR roles in tumour development, overview) [Bera 2016]
Function in Homo sapiens: physiological function (thymidine phosphorylase (TP), an enzyme involved in pyrimidine salvage pathway, is identical to platelet-derived endothelial cell growth factor (PD-ECGF) and gliostatin. The enzyme function in cancer development. TP activity is also shown to augment the levels of hypoxia-inducible factor (HIF)-1alpha during in vitro hypoxia in RT112 cells. Eventually, TP acts in concert with HIF-1a to induce VEGF secretion. Additionally, TP and VEGF are coexpressed in various human cancers and display a cooperative role in neovascularization. TP dramatically reduces the apoptotic index in various cancer cells. TP inactivates and eventually reduces the bioavailability of 5-trifluorothymidine (TFT), a clinically used anticancer drug) [Bera 2016]; malfunction (EGF receptor inhibition may lead to TP overexpression, which decreases the efficacy of infusional 5-fluorouracil (5FU) regimens, while enhancing that of bolus schedules. Tissue hypoxia secondary to low hemoglobin levels may induce TP overexpression, and subsequently, a relative resistance to infusional 5FU) [Tampellini 2018]; physiological function (thymidine phosphorylase (TP) is a nucleoside-metabolizing enzyme that plays a key role in 5-fluorouracil (5FU) pharmacokinetics, as well as in the inflammatory response, neoangiogenesis and apoptosis. TP expression is regulated by hypoxia, inflammatory cytokines and antitumoral agents) [Tampellini 2018]; physiological function (thymidine phosphorylase (TP) catalyzes the reversible phosphorolysis of thymidine, deoxyuridine, and their analogues to their respective nucleobases and 2-deoxy-alpha-D-ribose-1-phosphate. TP is a key enzyme in the pyrimidine salvage pathways. Activity of the enzyme is crucial in angiogenesis, cancer chemotherapy, radiotherapy, and tumor imaging) [Oh 2019]; malfunction (overexpression of human thymidine phosphorylase (hTP) has been associated with cancer aggressiveness and poor prognosis by triggering proangiogenic and antiapoptotic signaling) [de Moura Sperotto 2019]; evolution (the enzyme is identical to the platelet-derived endothelial cell growth factor (PD-ECGF). Amino acid sequence homology between hepatic thymidine phosphorylase and PD-ECGF) [Oh 2018]; malfunction (mutation of the TP gene is associated with mitochondrial neurogastrointestinal encephalomyopathy (MNGIE), an autosomal recessive human disease exhibiting multiple deletions of skeletal muscle mitochondrial DNA (peripheral neuropathy, myopathy, leukoencephalopathy, lactic acidosis, gastrointestinal dysmotility, progressive external ophthalmoplegia, and thin body habitus)) [Oh 2018]
Function in Homo sapiens: physiological function (thymidine phosphorylase is an important enzyme of the pyrimidine salvage pathways. It catalyzes the reversible phosphorolysis of thymidine, deoxyuridine, but not deoxycytidine, and their analogues, to their respective nucleobases and 2-deoxy-alpha-D-ribose-1-phosphate. The biological significance of TP has several aspects. It has a role in maintaining the integrity of the blood vessels, and its activity is an essential step in the regulation of intra- or extracellular thymidine concentration and homeostasis in mammalian cells. The enzyme is identical to the platelet-derived endothelial cell growth factor (PD-ECGF) which is involved in the process of angiogenesis, neoplastic tissue growth, and metastases. Thymidine phosphorylase is involved regulation of intra- or extracellular thymidine concentration and angiogenesis) [Oh 2018]; malfunction (overexpression of thymidine phosphorylase (TP) causes diseases like psoriasis, chronic inflammatory disease, tumor angiogenesis and rheumatoid arthritis etc. The inhibition of this enzyme is vital to secure life from serious threats) [Zaman 2019b]; malfunction (upregulation of the enzyme increases the expression of vascular endothelial growth factor, basic fibroblast growth factor, interleukin-8 and tumour necrosis factor alpha. In contrast, enzyme knockdown inhibits tumor growth, suppresses microvessel formation and decreases the expression of angiogenesis-related proteins) [Li 2020]; physiological function (the enzyme promotes angiogenesis and tumor growth in intrahepatic cholangiocarcinoma) [Li 2020]
Expression in Homo sapiens: capecitabine does not affect enzyme activity and expression [Loo 2009]; down-regulated (the enzyme expression is is inversely correlated with estradiol concentrations in the endometrium) [Bronckaers 2009b]; up-regulated (chorionic gonadotropin36 and a combination of progesterone and transforming growth factor b1 upregulate the enzyme expression. The enzyme is also upregulated in several diseases, detailed overview) [Bronckaers 2009b]; up-regulated (the enzyme is strongly induced in the serum-deprived nasopharyngeal carcinoma cell lines TW-01, TW-02, and TW-04, the serum deprivation-triggered upregulation of the enzyme is due to mRNA stabilization, not protein stabilization or transcriptional activation requiring the mRNA CU-rich element sequence and heterogeneous nuclear ribonucleoprotein K, mechanism and kinetics, overview) [Chen 2009]; down-regulated (treatment with 0.005-0.04 mM tamoxifen decreases mRNA and protein levels through AKT inactivation) [Ko 2014]; up-regulated (the enzyme is highly upregulated in a variety of solid tumours) [Bera 2016]; up-regulated (EGF receptor inhibition may lead to TP overexpression, and tissue hypoxia secondary to low hemoglobin levels may induce TP overexpression) [Tampellini 2018]; up-regulated (the enzyme is increased in COVID-19 patients in an acuity-dependent manner) [Li 2021]
Localisation in Homo sapiens: cytoplasm [Desgranges 1981, Puglisi 2007, Honda 2008, Bronckaers 2009b, Chen 2009]; cytosol [Miszczak-Zaborska 2004, Hirano 2005, Grierson 2007, Miszczak-Zaborska 2008, Bakker 2010, Oh 2018]; cytoplasm (macrophages in rectal cancer tissue) [Kobayashi 2004]; mitochondrion (neutrophil in gastric cancer tissue) [Kobayashi 2004]; nucleus [Puglisi 2007, Honda 2008, Bronckaers 2009b]; the mechanism behind the secretion of thymidine phosphorylase is possibly a posttranslational process whereby serine residues of the enzyme are covalently linked to phosphate groups of nucleotides, leading to the formation of a nucleotidylated protein that can be secreted [Bronckaers 2009b]
Source tissue in Homo sapiens: kidney [Zimmerman 1964a, Graham-Cole 2007]; liver [Zimmerman 1964a, Zimmerman 1964b, el Kouni 1993, Sumizawa 1993, Graham-Cole 2007, Oh 2019]; overview tumor cells [Zimmerman 1964a]; spleen [Zimmerman 1964a, Zimmerman 1964b, Graham-Cole 2007, Bronckaers 2009b]; gastrointestinal cancer cell (poorly differentiated adenocarcinoma) [Sugata 1986]; blood platelet [Desgranges 1981, de Bruin 2003, Finnis 1993, Focher 2001, Yang 2002, Miszczak-Zaborska 2008]; amniochorion [Kubilus 1978]; placenta [el Kouni 1993, Miyadera 1995a, Pomeisl 2008a, Nencka 2007, Marak 2011]; breast (tumor specimen) [Liu 1998, Focher 2001]; uterus (normal and tumor tissue) [Miszczak-Zaborska 1997]; colonic cancer cell [Focher 2001, Yang 2002, Temmink 2007, Liekens 2007]; gastrointestinal cancer cell [Focher 2001, Ma 2004]; lung cancer cell [Focher 2001, Yang 2002]; macrophage [Focher 2001]; no activity in normal brain [Focher 2001]; ovarian cancer cell (malignant tissue) [Focher 2001, Yang 2002]; pancreatic cancer cell [Focher 2001, Yang 2002, Saif 2007a, Saif 2007b]; renal cell carcinoma cell [Focher 2001]; stomach (ulcer) [Focher 2001]; uterus (leiomyoma) [Focher 2001]; breast (ductal carcinoma in situ and invasive elements) [Yang 2002]; esophagus (tumor) [Yang 2002]; MCF-7 cell [Yang 2002, Bajaj 2018, Bajaj 2021]; stomach (tumor tissue) [Yang 2002]; urinary bladder cancer cell [Yang 2002]; colonic cancer cell (WiDR, HT29 and Lovo) [De Bruin 2004]; HT-29 cell [De Bruin 2004, Oberemm 2005, Liekens 2007, Graham-Cole 2007, Guarcello 2008]; LoVo cell [De Bruin 2004, Oberemm 2005, Graham-Cole 2007]; WiDr cell [De Bruin 2004]; blood serum (presurgery serum from 47 patients with ovarian cancer, and control serum from women with normal ovaries, treated surgically due to nononcological reasons. Significant higher enzyme activity in malignant serum specimen from ovarian cancer patients when compared to the control) [Miszczak-Zaborska 2004]; ovary (tissue from 47 patiens with ovarian cancer after surgery. Significant higher enzyme activity in malignant tissue from ovarian cancer patients when compared to the control) [Miszczak-Zaborska 2004]; ovary cancer cell (tissue from 47 patiens with ovarian cancer after surgery. Significant higher enzyme activity in malignant tissue from ovarian cancer patients when compared to the control) [Miszczak-Zaborska 2004]; colorectal cancer cell (enzyme activity is higher in cancer tiddue than in adjacent normal tissue) [Kobayashi 2004]
Source tissue in Homo sapiens: gastric cancer cell (enzyme activity is higher in cancer tiddue than in adjacent normal tissue) [Kobayashi 2004]; the enzyme is produced by macrophages and exists in neutrophils and cancer cells [Kobayashi 2004]; neutrophil [Kobayashi 2004]; rectal cancer cell [Kobayashi 2004]; AGS cell [Ma 2004]; HCT-8 cell [Ma 2004]; LoVo cell (low activity) [Ma 2004, Zhang 2004]; MKN-28 cell [Ma 2004]; MKN-45 cell [Ma 2004]; SGC-7901 cell [Ma 2004]; SW-1116 cell [Ma 2004]; Colo-320 cell [Zhang 2004, Temmink 2007, Bronckaers 2009b]; colorectal cancer cell [Zhang 2004, Jensen 2008, Soong 2008, Tampellini 2018]; CX-1 cell [Zhang 2004]; LS174T cell (low activity) [Zhang 2004]; stromal cell (surrounding cancer nests or along the invasive margin of cancer) [Zhang 2004]; THP-1 cell [Zhang 2004, Liekens 2007]; U-937 cell [Zhang 2004, Liekens 2007, Grierson 2007]; colonic cancer cell (patients with PD-ECGF/TP-positive tumors have a poorer prognosis than those with negative tumors) [Jeung 2006]; esophageal cancer cell (patients with PD-ECGF/TP-positive tumors have a poorer prognosis than those with negative tumors) [Jeung 2006]; pancreatic cancer cell (and adjacent nonmalignant pancreatic tissue) [Passantino 2005]; peripheral blood mononuclear cell [Temmink 2006, Bartsch 2007]; HaCaT cell [Temmink 2007]; SW-1398 cell [Temmink 2007]; SW-948 cell [Temmink 2007]; hepatocellular carcinoma cell [Ezaki 2005]; liver (thymidine phosphorylase activity in normal liver tissue adjacent to hepatocellular carcinoma is related to tumor occurrence and may predict postoperative tumor recurrence. Patients who have a high thymidine phosphorylase level in normal liver tissue have significantly earlier recurrence compared with patients who have a low thymidine phosphorylase level. Patients who have a low thymidine phosphorylase level in adjacent liver tissue have a 0.387fold higher risk of postoperative recurrence compared with patients who have a high TP level) [Ezaki 2005]; leukocyte (no differences in thymidine phosphorylase activity between man and women or with increasing age) [van Kuilenburg 2005]; lung (the mean thymidine phosphorylase concentration in non-small cell lung cancer tissue is statistically higher than that of normal lung tissue) [Chujo 2006]; non-small cell lung cancer cell (the mean thymidine phosphorylase concentration in non-small cell lung cancer tissue is statistically higher than that of normal lung tissue) [Chujo 2006]; oral squamous cell carcinoma cell [Ogiuchi 2008]

References:
[Zimmerman 1964a] Zimmerman, M.; Seidenberg, J. Deoxyribosyl transfer. I. Thymidine phosphorylase and nucleoside deoxyribosyltransferase in normal and malignant tissues (1964), J. Biol. Chem., 239, 2618-2621.
[Sugata 1986] Sugata, S.; Kono, A.; Hara, Y.; Karube, Y.; Matsushima, Y. Partial purification of a thymidine phosphorylase from human gastric cancer (1986), Chem. Pharm. Bull., 34, 1219-1222.
[Zimmerman 1964b] Zimmerman, M. Deoxyribosyl transfer. II. Nucleoside:pyrimidine deoxyribosyltransferase activity of three partially purified thymidine phosphorylases (1964), J. Biol. Chem., 239, 2622-2627.
[Desgranges 1981] Desgranges, C.; Razaka, G.; Rabaud, M.; Bricaud, H. Catabolism of thymidine in human blood platelets: purification and properties of thymidine phosphorylase (1981), Biochim. Biophys. Acta, 654, 211-218.
[Kubilus 1978] Kubilus, J.; Lee, L.D.; Baden, H.P. Purification of thymidine phosphorylase from human amniochorion (1978), Biochim. Biophys. Acta, 527, 221-228.
[el Kouni 1993] el Kouni, M.H.; el Kouni, M.M.; Naguib, F.N. Differences in activities and substrate specificity of human and murine pyrimidine nucleoside phosphorylases: implications for chemotherapy with 5-fluoropyrimidines (1993), Cancer Res., 53, 3687-3693.
[de Bruin 2003] de Bruin, M.; Smid, K.; Laan, A.C.; Noordhuis, P.; Fukushima, M.; Hoekman, K.; Pinedo, H.M.; Peters, G.J. Rapid disappearance of deoxyribose-1-phosphate in platelet derived endothelial cell growth factor/thymidine phosphorylase overexpressing cells (2003), Biochem. Biophys. Res. Commun., 301, 675-679.
[Finnis 1993] Finnis, C.; Dodsworth, N.; Pollitt, C.E.; Carr, G.; Sleep, D. Thymidine phosphorylase activity of platelet-derived endothelial cell growth factor is responsible for endothelial cell mitogenicity (1993), Eur. J. Biochem., 212, 201-210.
[Liu 1998] Liu, M.; Cao, D.; Russell, R.; Handschumacher, R.E.; Pizzorno, G. Expression, characterization, and detection of human uridine phosphorylase and identification of variant uridine phosphorolytic activity in selected human tumors (1998), Cancer Res., 58, 5418-5424.
[Miszczak-Zaborska 1997] Miszczak-Zaborska, E.; Wozniak, K. The activity of thymidine phosphorylase obtained from human uterine leiomyomas and studied in the presence of pyrimidine derivatives (1997), Z. Naturforsch. c, 52, 670-675.
[Miyadera 1995a] Miyadera, K.; Dohmae, N.; Takio, K.; Sumizawa, T.; Haraguchi, M.; Furukawa, T.; Yamada, Y.; Akiyama, S. Structural characterization of thymidine phosphorylase purified from human placenta (1995), Biochem. Biophys. Res. Commun., 212, 1040-1045.
[Sumizawa 1993] Sumizawa, T.; Furukawa, T.; Haraguchi, M.; Yoshimura, A.; Takeyasu, A.; Ishizawa, M.; Yamada, Y.; Akiyama, S. Thymidine phosphorylase activity associated with platelet-derived endothelial cell growth factor (1993), J. Biochem., 114, 9-14.
[Focher 2001] Focher, F.; Spadari, S. Thymidine phosphorylase: a two-face janus in anticancer chemotherapy (2001), Curr. Cancer Drug Targets, 1, 141-153.
[Yang 2002] Yang, Q.; Yoshimura, G.; Mori, I.; Sakurai, T.; Kakudo, K. Thymidine phosphorylase and breast carcinoma (2002), Anticancer Res., 22, 2355-2360.
[De Bruin 2004] De Bruin, M.; Van Capel, T.; Smid, K.; Fukushima, M.; Hoekman, K.; Pinedo, H.M.; Peters, G.J. The effect of fluoropyrimidines with or without thymidine phosphorylase inhibitor on the expression of thymidine phosphorylase (2004), Eur. J. Pharmacol., 491, 93-99.
[Miszczak-Zaborska 2004] Miszczak-Zaborska, E.; Wojcik-Krowiranda, K.; Kubiak, R.; Bienkiewicz, A.; Bartkowiak, J. The activity of thymidine phosphorylase as a new ovarian tumor marker (2004), Gynecol. Oncol., 94, 86-92.
[Kobayashi 2004] Kobayashi, M.; Okamoto, K.; Akimori, T.; Tochika, N.; Yoshimoto, T.; Okabayashi, T.; Sugimoto, T.; Araki, K. Localization of thymidine phosphorylase in advanced gastric and colorectal cancer (2004), J. Mol. Histol., 35, 69-74.
[Ma 2004] Ma, T.; Zhu, Z.G.; Ji, Y.B.; Zhang, Y.; Yu, Y.Y.; Liu, B.Y.; Yin, H.R.; Lin, Y.Z. Correlation of thymidylate synthase, thymidine phosphorylase and dihydropyrimidine dehydrogenase with sensitivity of gastrointestinal cancer cells to 5-fluorouracil and 5-fluoro-2'-deoxyuridine (2004), World J. Gastroenterol., 10, 172-176.
[Zhang 2004] Zhang, J.M.; Mizoi, T.; Shiiba, K.; Sasaki, I.; Matsuno, S. Expression of thymidine phosphorylase by macrophages in colorectal cancer tissues (2004), World J. Gastroenterol., 10, 545-549.
[Jeung 2006] Jeung, H.C.; Che, X.F.; Haraguchi, M.; Zhao, H.Y.; Furukawa, T.; Gotanda, T.; Zheng, C.L.; Tsuneyoshi, K.; Sumizawa, T.; Roh, J.K.; Akiyama, S. Protection against DNA damage-induced apoptosis by the angiogenic factor thymidine phosphorylase (2006), FEBS Lett., 580, 1294-1302.
[Hirano 2005] Hirano, M.; Lagier-Tourenne, C.; Valentino, M.L.; Marti, R.; Nishigaki, Y. Thymidine phosphorylase mutations cause instability of mitochondrial DNA (2005), Gene, 354, 152-156.
[Passantino 2005] Passantino, L.; Patruno, R.; Valerio, P.; Penna, A.; Mazzone, F.; Zito, A.F.; Catalano, V.; Pellecchia, A.; Jirillo, E.; Ranieri, G. Thymidine phosphorylase profiles in nonmalignant and malignant pancreatic tissue. Potential therapeutic role of capecitabine on tumoral and endothelial cells and tumor-infiltrating macrophages (2005), Immunopharmacol. Immunotoxicol., 27, 95-107.
[Temmink 2006] Temmink, O.H.; de Bruin, M.; Laan, A.C.; Turksma, A.W.; Cricca, S.; Masterson, A.J.; Noordhuis, P.; Peters, G.J. The role of thymidine phosphorylase and uridine phosphorylase in (fluoro)pyrimidine metabolism in peripheral blood mononuclear cells (2006), Int. J. Biochem. Cell Biol., 38, 1759-1765.
[Temmink 2007] Temmink, O.H.; de Bruin, M.; Turksma, A.W.; Cricca, S.; Laan, A.C.; Peters, G.J. Activity and substrate specificity of pyrimidine phosphorylases and their role in fluoropyrimidine sensitivity in colon cancer cell lines (2007), Int. J. Biochem. Cell Biol., 39, 565-575.
[Ezaki 2005] Ezaki, T.; Ikegami, T.; Maeda, T.; Yamada, T.; Ishida, T.; Hashizume, M.; Maehara, Y. Prognostic value of thymidine phosphorylase activity in liver tissue adjacent to hepatocellular carcinoma (2005), Int. J. Clin. Oncol., 10, 171-176.
[van Kuilenburg 2005] van Kuilenburg, A.B.; Zoetekouw, L. Determination of thymidine phosphorylase activity by a non-radiochemical assay using reversed-phase high-performance liquid chromatography (2005), J. Chromatogr. B, 820, 271-275.
[Chujo 2006] Chujo, M.; Miura, T.; Kawano, Y.; Miyawaki, M.; Imakiire, T.; Hayashita, Y.; Kawahara, K. Thymidine phosphorylase levels and dihydropyrimidine dehydrogenase levels in non-small cell lung cancer tissues (2006), Oncol. Rep., 16, 777-780.
[Oberemm 2005] Oberemm, A.; Meckert, C.; Brandenburger, L.; Herzig, A.; Lindner, Y.; Kalenberg, K.; Krause, E.; Ittrich, C.; Kopp-Schneider, A.; Stahlmann, R.; Richter-Reichhelm, H.; Gundert-Remy, U. Differential signatures of protein expression in marmoset liver and thymus induced by single-dose TCDD treatment (2005), Toxicology, 206, 33-48.
[Ogiuchi 2008] Ogiuchi, Y.; Maruoka, Y.; Ando, T.; Kobayashi, M.; Ogiuchi, H. Thymidylate synthase, thymidine phosphorylase and orotate phosphoribosyl transferase levels as predictive factors of chemotherapy in oral squamous cell carcinoma (2008), Acta Histochem. Cytochem., 41, 39-46.
[Jensen 2008] Jensen, S.A.; Vainer, B.; Witton, C.J.; Jorgensen, J.T.; Sorensen, J.B. Prognostic significance of numeric aberrations of genes for thymidylate synthase, thymidine phosphorylase and dihydrofolate reductase in colorectal cancer (2008), Acta Oncol., 47, 1054-1061.
[Soong 2008] Soong, R.; Shah, N.; Salto-Tellez, M.; Tai, B.C.; Soo, R.A.; Han, H.C.; Ng, S.S.; Tan, W.L.; Zeps, N.; Joseph, D.; Diasio, R.B.; Iacopetta, B. Prognostic significance of thymidylate synthase, dihydropyrimidine dehydrogenase and thymidine phosphorylase protein expression in colorectal cancer patients treated with or without 5-fluorouracil-based chemotherapy (2008), Ann. Oncol., 19, 915-919.
[Puglisi 2007] Puglisi, F.; Andreetta, C.; Valent, F.; Minisini, A.M.; Rijavec, E.; Russo, S.; Mansutti, M.; Cardellino, G.; Pizzolitto, S.; Di Loreto, C. Anthracyclines and taxanes induce the upregulation of thymidine phosphorylase in breast cancer cells (2007), Anticancer Drugs, 18, 883-888.
[Liekens 2007] Liekens, S.; Bronckaers, A.; Perez-Perez, M.J.; Balzarini, J. Targeting platelet-derived endothelial cell growth factor/thymidine phosphorylase for cancer therapy (2007), Biochem. Pharmacol., 74, 1555-1567.
[Pomeisl 2008a] Pomeisl, K.; Holy, A.; Votruba, I.; Pohl, R. Syntheses of N3-substituted thymine acyclic nucleoside phosphonates and a comparison of their inhibitory effect towards thymidine phosphorylase (2008), Bioorg. Med. Chem. Lett., 18, 1364-1367.
[Bartsch 2007] Bartsch, R.; Steger, G.G.; Forstner, B.; Wenzel, C.; Pluschnig, U.; Rizovski, B.; Altorjai, G.; Zielinski, C.C.; Mader, R.M. Expression of thymidine phosphorylase in peripheral blood cells of breast cancer patients is not increased by paclitaxel (2007), BMC Clin. Pharmacol., 7, 7-7.
[Graham-Cole 2007] Graham-Cole, C.L.; Thomas, H.D.; Taylor, G.A.; Newell, D.R.; Melton, R.G.; Hesp, R.; Boddy, A.V. An evaluation of thymidine phosphorylase as a means of preventing thymidine rescue from the thymidylate synthase inhibitor raltitrexed (2007), Cancer Chemother. Pharmacol., 59, 197-206.
[Guarcello 2008] Guarcello, V.; Blanquicett, C.; Naguib, F.N.; El Kouni, M.H. Suppression of thymidine phosphorylase expression by promoter methylation in human cancer cells lacking enzyme activity (2008), Cancer Chemother. Pharmacol., 62, 85-96.
[Saif 2007a] Saif, M.W.; Black, G.; Roy, S.; Bell, D.; Russo, S.; Eloubeidi, M.A.; Steg, A.; Johnson, M.R.; Zelterman, D.; Diasio, R.B. Phase II study of capecitabine with concomitant radiotherapy for patients with locally advanced pancreatic cancer: up-regulation of thymidine phosphorylase (2007), Cancer J., 13, 247-256.
[Nencka 2007] Nencka, R.; Votruba, I.; Hrebabecky, H.; Jansa, P.; Tloustova, E.; Horska, K.; Masojidkova, M.; Holy, A. Discovery of 5-substituted-6-chlorouracils as efficient inhibitors of human thymidine phosphorylase (2007), J. Med. Chem., 50, 6016-6023.
[Honda 2008] Honda, J.; Sasa, M.; Moriya, T.; Bando, Y.; Hirose, T.; Takahashi, M.; Nagao, T.; Tangoku, A. Thymidine phosphorylase and dihydropyrimidine dehydrogenase are predictive factors of therapeutic efficacy of capecitabine monotherapy for breast cancer-preliminary results (2008), J. Med. Invest., 55, 54-60.
[Grierson 2007] Grierson, J.R.; Brockenbrough, J.S.; Rasey, J.S.; Wiens, L.W.; Schwartz, J.L.; Jordan, R.; Vesselle, H. Evaluation of 5-deoxy-5-[F-18]fluorothymidine as a tracer of intracellular thymidine phosphorylase activity (2007), Nucl. Med. Biol., 34, 471-478.
[Saif 2007b] Saif, M.W.; Juneja, V.; Black, G.; Thronton, J.; Johnson, M.R.; Diasio, R.B. Palmar-plantar erythrodysesthesia in patients receiving capecitabine and intratumor thymidine phosphorylase and dihydropyrimidine dehydrogenase: is there a pharmacologic explanation? (2007), Support. Cancer Ther., 4, 211-218.
[Nakajima 2009] Nakajima, Y.; Madhyastha, R.; Maruyama, M. 2-Deoxy-D-ribose, a downstream mediator of thymidine phosphorylase, regulates tumor angiogenesis and progression (2009), Anticancer Agents Med. Chem., 9, 239-245.
[Loo 2009] Loo, W.T.; Chow, L.W.; Suzuki, T.; Ono, K.; Ishida, T.; Hirakawa, H.; Ohuchi, N.; Sasano, H. Expression of thymidine phosphorylase and dihydropyrimidine dehydrogenase in human breast carcinoma cells and tissues (2009), Anticancer Res., 29, 2525-2530.
[Mitsiki 2009] Mitsiki, E.; Papageorgiou, A.C.; Iyer, S.; Thiyagarajan, N.; Prior, S.H.; Sleep, D.; Finnis, C.; Acharya, K.R. Structures of native human thymidine phosphorylase and in complex with 5-iodouracil (2009), Biochem. Biophys. Res. Commun., 386, 666-670.
[Bronckaers 2009a] Bronckaers, A.; Aguado, L.; Negri, A.; Camarasa, M.J.; Balzarini, J.; Perez-Perez, M.J.; Gago, F.; Liekens, S. Identification of aspartic acid-203 in human thymidine phosphorylase as an important residue for both catalysis and non-competitive inhibition by the small molecule crystallization chaperone 5'-O-tritylinosine (KIN59) (2009), Biochem. Pharmacol., 78, 231-240.
[Pula 2009] Pula, G.; Mayr, U.; Evans, C.; Prokopi, M.; Vara, D.S.; Yin, X.; Astroulakis, Z.; Xiao, Q.; Hill, J.; Xu, Q.; Mayr, M. Proteomics identifies thymidine phosphorylase as a key regulator of the angiogenic potential of colony-forming units and endothelial progenitor cell cultures (2009), Circ. Res., 104, 32-40.
[Miszczak-Zaborska 2008] Miszczak-Zaborska, E.; Kubiak, R.; Bienkiewicz, A.; Bartkowiak, J. The cytosol activity of thymidine phosphorylase in endometrial cancer (2008), J. Exp. Clin. Cancer Res., 27, 64.
[Brockenbrough 2009] Brockenbrough, J.S.; Morihara, J.K.; Hawes, S.E.; Stern, J.E.; Rasey, J.S.; Wiens, L.W.; Feng, Q.; Vesselle, H. Thymidine kinase 1 and thymidine phosphorylase expression in non-small-cell lung carcinoma in relation to angiogenesis and proliferation (2009), J. Histochem. Cytochem., 57, 1087-1097.
[Bakker 2010] Bakker, J.A.; Schlesser, P.; Smeets, H.J.; Francois, B.; Bierau, J. Biochemical abnormalities in a patient with thymidine phosphorylase deficiency with fatal outcome (2010), J. Inherit. Metab. Dis., 33, S139-143.
[Bronckaers 2009b] Bronckaers, A.; Gago, F.; Balzarini, J.; Liekens, S. The dual role of thymidine phosphorylase in cancer development and chemotherapy (2009), Med. Res. Rev., 29, 903-953.
[Chen 2009] Chen, L.C.; Liu, H.P.; Li, H.P.; Hsueh, C.; Yu, J.S.; Liang, C.L.; Chang, Y.S. Thymidine phosphorylase mRNA stability and protein levels are increased through ERK-mediated cytoplasmic accumulation of hnRNP K in nasopharyngeal carcinoma cells (2009), Oncogene, 28, 1904-1915.
[Yue 2012] Yue, H.; Tanaka, K.; Furukawa, T.; Karnik, S.S.; Li, W. Thymidine phosphorylase inhibits vascular smooth muscle cell proliferation via upregulation of STAT3 (2012), Biochim. Biophys. Acta, 1823, 1316-1323.
[Marak 2011] Marak, D.; Otmar, M.; Votruba, I.; Dracinsky, M.; Krecmerova, M. 8-Aza-7,9-dideazaxanthine acyclic nucleoside phosphonate inhibitors of thymidine phosphorylase (2011), Bioorg. Med. Chem. Lett., 21, 652-654.
[Thanasai 2010] Thanasai, J.; Limpaiboon, T.; Jearanaikoon, P.; Sripa, B.; Pairojkul, C.; Tantimavanich, S.; Miwa, M. Effects of thymidine phosphorylase on tumor aggressiveness and 5-fluorouracil sensitivity in cholangiocarcinoma (2010), World J. Gastroenterol., 16, 1631-1638.
[Ko 2014] Ko, J.C.; Chiu, H.C.; Syu, J.J.; Jian, Y.J.; Chen, C.Y.; Jian, Y.T.; Huang, Y.J.; Wo, T.Y.; Lin, Y.W. Tamoxifen enhances erlotinib-induced cytotoxicity through down-regulating AKT-mediated thymidine phosphorylase expression in human non-small-cell lung cancer cells (2014), Biochem. Pharmacol., 88, 119-127.
[Deves 2014] Deves, C.; Rostirolla, D.C.; Martinelli, L.K.; Bizarro, C.V.; Santos, D.S.; Basso, L.A. The kinetic mechanism of human thymidine phosphorylase - a molecular target for cancer drug development (2014), Mol. Biosyst., 10, 592-604.
[Bajaj 2018] Bajaj, S.; Roy, P.P.; Singh, J. Synthesis, thymidine phosphorylase inhibitory and computational study of novel 1,3,4-oxadiazole-2-thione derivatives as potential anticancer agents (2018), Comput. Biol. Chem., 76, 151-160 .
[Bera 2016] Bera, H.; Chigurupati, S. Recent discovery of non-nucleobase thymidine phosphorylase inhibitors targeting cancer (2016), Eur. J. Med. Chem., 124, 992-1003 .
[Tampellini 2018] Tampellini, M.; Bironzo, P.; Di Maio, M.; Scagliotti, G.V. Thymidine phosphorylase the unforeseen driver in colorectal cancer treatment? (2018), Future Oncol., 14, 1223-1231 .
[Oh 2019] Oh, T.; El Kouni, M.H. Kinetics mechanism and regulation of native human hepatic thymidine phosphorylase (2019), Int. J. Biochem. Cell Biol., 110, 122-129 .
[de Moura Sperotto 2019] de Moura Sperotto, N.D.; Deves Roth, C.; Rodrigues-Junior, V.S.; Ev Neves, C.; Reisdorfer Paula, F.; da Silva Dadda, A.; Bergo, P.; Freitas de Freitas, T.; Souza Macchi, F.; Moura, S.; Duarte de Souza, A.P.; Campos, M.M.; Valim Bizarro, C.; Santos, D.S.; Basso, L.A.; Machado, P. Design of novel inhibitors of human thymidine phosphorylase synthesis, enzyme inhibition, in vitro toxicity, and impact on human glioblastoma cancer (2019), J. Med. Chem., 62, 1231-1245 .
[Oh 2018] Oh, T.; El Kouni, M.H. Distinct substrate specificity and physicochemical characterization of native human hepatic thymidine phosphorylase (2018), PLoS ONE, 13, e0202826 .
[Zaman 2019b] Zaman, K.; Rahim, F.; Taha, M.; Wadood, A.; Shah, S.A.A.; Ahmed, Q.U.; Zakaria, Z.A. Synthesis of new isoquinoline-base-oxadiazole derivatives as potent inhibitors of thymidine phosphorylase and molecular docking study (2019), Sci. Rep., 9, 16015 .
[Bajaj 2021] Bajaj, S.; Kumar, M.S.; Tinwala, H.; Yc, M. Design, synthesis, modelling studies and biological evaluation of 1,3,4-oxadiazole derivatives as potent anticancer agents targeting thymidine phosphorylase enzyme (2021), Bioorg. Chem., 111, 104873.
[Li 2020] Li, S.; Yang, H.; Li, K.; Fan, G.; Deng, L.; Xu, C. Thymidine phosphorylase promotes angiogenesis and tumour growth in intrahepatic cholangiocarcinoma (2020), Cell Biochem. Funct., 38, 743-752.
[Li 2021] Li, W.; Yue, H. Thymidine phosphorylase is increased in COVID-19 patients in an acuity-dependent manner (2021), Front. Med., 8, 653773.